3-(4-(4-chlorophenyl-4-hydroxypiperidino)methyl)indole
organism not stated, Comparative Toxicogenomics Database, MeSH C104750

Interactions in context:
- 3-(4-(4-chlorophenyl-4-hydroxypiperidino)methyl)indole binds to and results in decreased activity of DRD2 protein (PMID 16407246, 16814282, 20494958)
